Compound: myo-Inosose-5
KEGG compound C17577

## Properties
Formula: C6H10O6
Exact mass: 178.0477
Mol weight: 178.14

## Cross-references
PubChem: 96023922
ChEBI: 81197
